Automatic matches of the figure's words to Homo sapiens gene names (unchecked): MIR29A, MCL1, GUCD1, LINC00473, HULC, TUG1, HOXA-AS3, ROBO1

Caption: ceRNA acts as miR-29a sponge to positively promote HCC progression. Graphic illustration of ceRNAs-mediated suppression of miR-29a and its downstream signaling pathway involved in tumor growth and metastasis. The PMID of references of interest are indicated above the corresponding genes.
Paper: New Insights into the Role of miR-29a in Hepatocellular Carcinoma: Implications in Mechanisms and Theragnostics. Ya-Ling Yang, et al. J Pers Med. 2021 Mar;11(3):219. PMC8003318, F5
Pathway figure: ceRNA acts as miR-29a sponge to positively promote HCC progression
